SynGO synapse annotation of Rab11b
GO-CAM causal activity model. Organism: Rattus norvegicus.
Rationale: RAB11B was detected on highly purified synaptic vesicles using mass spectrometric and immunoblot analyses. GFP-RAB11B colocalises well with synaptophysin puncta in transiently transfected cultured hippocampal neurons.. Experimental description: Legend to Figure 2 "Enrichment profiles of Rab GTPases on purified SVs isolated from rat brain homogenates, determined by quantitative immunoblotting" Species of OE Rab11B in Fig 3 is human. Other figures show localization of rat protein. Annotation accepted against rat species.

Annotated activities:
1. activity of Rab11b [PMID 20926670]
   occurs in: synaptic vesicle membrane (part of hippocampal formation) [PMID 20926670]
2. activity of Rab11b [PMID 20926670]
   occurs in: synaptic vesicle membrane (part of cerebral hemisphere) [PMID 20926670]

Gene products: Rab11b